Regulon: GalR regulon
Species: Desulfovibrio desulfuricans G20
Database: RegPrecise 3
Biological process: Galactose utilization
Effector: Galactose
Regulator family: LacI
Regulator locus tag: Dde_3654
Regulog: GalR - Desulfovibrionales
Regulator type: Transcription factor
Regulation mode: repressor
Size: 8 genes in 2 operons
Method: comparative genomics reconstruction; positions are relative to the first gene's start codon

Regulated operons:
- galT-galK. Site: AATTGCAAACGTTTGCATCA at -91 (score 5.7). Genes: galT (Dde_3652): Galactose-1-phosphate uridylyltransferase (EC 2.7.7.12); galK (Dde_3653): Galactokinase (EC 2.7.1.6).
- galR-galM-galA-galB-galC-galD. Site: AACTGCAAACGTTTGCAGCA at -51 (score 6.1). Genes: galR (Dde_3654): Galactose utilization transcriptional regulator GalR, LacI family; galM (Dde_3655): Aldose 1-epimerase EC=5.1.3.3; galA (Dde_3656): Predicted galactose-specific ABC transporter, ATP-binding component; galB (Dde_3657): Predicted galactose-specific ABC transporter, periplasmic component; galC (Dde_3658): Predicted galactose-specific ABC transporter, permease components; galD (Dde_3659): Predicted galactose-specific ABC transporter, permease protein.
